Reaction: OA-6129 B2 <=> OA-6129 B1
KEGG reaction R10750

[Equation]
OA-6129 B2 <=> OA-6129 B1

[Compounds]
  OA-6129 B1 (C17373, C20H31N3O8S)
  OA-6129 B2 (C17374, C20H31N3O8S)

[Substrate-product pairs]
  OA-6129 B1 / OA-6129 B2 (RC03270)

[Pathways]
  Carbapenem biosynthesis (map00332)
  Biosynthesis of secondary metabolites (map01110)

[Orthologs]
  putative hydratase (cmm17, K18570)

[Comment]
  proposed pathway
  not yet characterized sufficiently

[References]
  Li R et al. Identification and characterization of the carbapenem MM 4550 and its gene cluster in Streptomyces argenteolus ATCC 11009. Chembiochem 15:320-31 (2014) PMID:24420617
